UDP-4-amino-4,6-dideoxy-N-acetyl-beta-L-idosamine transaminase / UDP-N-acetylbacillosamine transaminase
KEGG ortholog K24280
Symbol: elg2, lea2
EC: 2.6.1.-, 2.6.1.34

Reactions catalysed
  UDP-2-acetamido-4-amino-2,4,6-trideoxy-alpha-D-glucose + 2-Oxoglutarate <=> UDP-2-acetamido-4-dehydro-2,6-dideoxyglucose + L-Glutamate (R04529)
  UDP-2-acetamido-2,6-dideoxy-beta-L-arabino-hexos-4-ulose + L-Glutamate <=> UDP-4-amino-4,6-dideoxy-N-acetyl-beta-L-idosamine + 2-Oxoglutarate (R12606)

Pathways
  O-Antigen nucleotide sugar biosynthesis (map00541)
  Metabolic pathways (map01100)
  Biosynthesis of nucleotide sugars (map01250)

Modules
  CMP-8eLeg5Ac7Ac biosynthesis, UDP-GlcNAc => CMP-8eLeg5Ac7Ac (M01008)
  CMP-Leg5Ac7Ala biosynthesis, UDP-GlcNAc => CMP-Leg5Ac7Ala (M01012)

Functional classification
  Enzymes > 2. Transferases > 2.6  Transferring nitrogenous groups > 2.6.1  Transaminases > 2.6.1.34  UDP-N-acetylbacillosamine transaminase

Cross-references
  COG: COG0399

References
  Perepelov AV et al. Structure of the O-antigen and characterization of the O-antigen gene cluster of Escherichia coli O108 containing 5,7-diacetamido-3,5,7,9-tetradeoxy-L-glycero-D-galacto-non-2-ulosonic (8-epilegionaminic) acid. Biochemistry (Mosc) 75:19-24 (2010) doi:10.1134/s0006297910010037
  DebRoy C et al. Comparison of O-Antigen Gene Clusters of All O-Serogroups of Escherichia coli and Proposal for Adopting a New Nomenclature for O-Typing. PLoS One 11:e0147434 (2016) doi:10.1371/journal.pone.0147434
  Li X et al. Structural and genetic characterization of the O-antigen of Escherichia coli O161 containing a derivative of a higher acidic diamino sugar, legionaminic acid. Carbohydr Res 345:1581-7 (2010) doi:10.1016/j.carres.2010.04.008
  McDonald ND et al. Structural and functional characterization of a modified legionaminic acid involved in glycosylation of a bacterial lipopolysaccharide. J Biol Chem 293:19113-19126 (2018) doi:10.1074/jbc.RA118.004966
